Adam28 (MGI:MGI:105988)
Organism: Mus musculus
Type: Gene Ontology causal activity model

Other statements:
- Adam28 (located in plasma membrane) [direct assay: PMID 15883027]